Lipooligosaccharide biosynthesis in Neisseria gonorrhoeae

Class: Bacterial outer membrane biogenesis

Member: Lacto-N-neotetraose biosynthesis glycosyltransferase LgtB, gene lgtB, UniProt Q50947, EC 2.-.-.-
  Function: Adds the second galactose to the lacto-N-tetraose chain in lipooligosaccharide (LOS).
Member: Lacto-N-neotetraose biosynthesis glycosyltransferase LgtE, gene lgtE, UniProt Q50950, EC 2.-.-.-
  Function: Adds the first galactose to the lacto-N-tetraose chain in lipooligosaccharide (LOS).
Member: N-acetyllactosaminide alpha-2,3-sialyltransferase, gene lst, UniProt P72074, EC 2.4.3.6
  a beta-D-galactosyl-(1->4)-N-acetyl-beta-D-glucosaminyl derivative + CMP-N-acetyl-beta-neuraminate = an N-acetyl-alpha-neuraminyl-(2->3)-beta-D-galactosyl-(1->4)-N-acetyl-beta-D-glucosaminyl derivative + CMP + H(+) [RHEA:52316]
  Location: Cell outer membrane; Peripheral membrane protein; Extracellular side
  Function: Catalyzes the transfer of sialic acid from the substrate CMP-N-acetylneuraminate to the terminal galactose residue of the lacto-N-neotetraose branch of surface lipooligosaccharide (LOS), forming an alpha-2,3-sialyl linkage. Thus, functions in the sialylation of LOS, which plays a role in the evasion of the host immune response by protecting N.gonorrhoeae from complement-mediated serum killing and from phagocytic killing by neutrophils, and which is critical for establishing infection.
  Evidence for the pathway: experimental (PMID:12065517, PMID:25650401)
